L-leucine biosynthesis in Ectopseudomonas mendocina (strain ymp) (Pseudomonas mendocina)

Class: Amino-acid biosynthesis

Sub-pathway: L-leucine from 3-methyl-2-oxobutanoate
Step 1 of 4: 2-isopropylmalate synthase, gene leuA (Pmen_3492), UniProt A4XY24, EC 2.3.3.13
  3-methyl-2-oxobutanoate + acetyl-CoA + H2O = (2S)-2-isopropylmalate + CoA + H(+) [RHEA:21524]
  Cofactors: Mg(2+)
  Location: Cytoplasm
  Function: Catalyzes the condensation of the acetyl group of acetyl-CoA with 3-methyl-2-oxobutanoate (2-ketoisovalerate) to form 3-carboxy-3-hydroxy-4-methylpentanoate (2-isopropylmalate).
  Evidence for the pathway: by sequence model
Step 2 of 4: 3-isopropylmalate dehydratase large subunit, gene leuC (Pmen_2723), UniProt A4XVW2, EC 4.2.1.33
  (2R,3S)-3-isopropylmalate = (2S)-2-isopropylmalate [RHEA:32287]
  Cofactors: [4Fe-4S] cluster
  Evidence for the pathway: by sequence model
Step 2 of 4: 3-isopropylmalate dehydratase small subunit, gene leuD (Pmen_2722), UniProt A4XVW1, EC 4.2.1.33
  (2R,3S)-3-isopropylmalate = (2S)-2-isopropylmalate [RHEA:32287]
  Evidence for the pathway: by sequence model
